# rgt1 regulon

Organism: Schizosaccharomyces pombe
Source: Gene Ontology annotations (PomBase)

Targets (23):
- pma1 (SPAC1071.10c), P3-type proton ATPase Pma1: target of RNA polymerase II cis-regulatory region sequence-specific DNA binding, high-throughput direct assay, PMID 40015273
- pdc101 (SPAC1F8.07c), pyruvate decarboxylase: target of RNA polymerase II cis-regulatory region sequence-specific DNA binding, high-throughput direct assay, PMID 40015273
- SPOM_SPAC1F8.08 (SPAC1F8.08), uncharacterized protein: target of RNA polymerase II cis-regulatory region sequence-specific DNA binding, high-throughput direct assay, PMID 40015273
- SPOM_SPAC25B8.12C (SPAC25B8.12c), nucleotide-sugar phosphatase: target of RNA polymerase II cis-regulatory region sequence-specific DNA binding, high-throughput direct assay, PMID 40015273
- hxk2 (SPAC4F8.07c), hexokinase 2: target of RNA polymerase II cis-regulatory region sequence-specific DNA binding, high-throughput direct assay, PMID 40015273
- mug114 (SPAC4F8.08), protein mug114: target of RNA polymerase II cis-regulatory region sequence-specific DNA binding, high-throughput direct assay, PMID 40015273
- SPOM_SPAC56F8.15 (SPAC56F8.15), uncharacterized protein: target of RNA polymerase II cis-regulatory region sequence-specific DNA binding, high-throughput direct assay, PMID 40015273
- pfl2 (SPAPB15E9.01c), protein Pfl2: target of RNA polymerase II cis-regulatory region sequence-specific DNA binding, high-throughput direct assay, PMID 40015273
- pof15 (SPAPB1A10.14), F-box protein: target of RNA polymerase II cis-regulatory region sequence-specific DNA binding, high-throughput direct assay, PMID 40015273
- pgk1 (SPBC14F5.04c), phosphoglycerate kinase Pgk1: target of RNA polymerase II cis-regulatory region sequence-specific DNA binding, high-throughput direct assay, PMID 40015273
- eno101 (SPBC1815.01), enolase: target of RNA polymerase II cis-regulatory region sequence-specific DNA binding, high-throughput direct assay, PMID 40015273
- mug124 (SPBC19C2.06c), protein mug124: target of RNA polymerase II cis-regulatory region sequence-specific DNA binding, high-throughput direct assay, PMID 40015273
- fba1 (SPBC19C2.07), fructose-bisphosphate aldolase Fba1: target of RNA polymerase II cis-regulatory region sequence-specific DNA binding, high-throughput direct assay, PMID 40015273
- prp38 (SPBC19C2.08), U4/U5/U6 small nuclear ribonucleoprotein complex subunit PRP38: target of RNA polymerase II cis-regulatory region sequence-specific DNA binding, high-throughput direct assay, PMID 40015273
- tdh1 (SPBC32F12.11), glyceraldehyde-3-phosphate dehydrogenase Tdh1: target of RNA polymerase II cis-regulatory region sequence-specific DNA binding, high-throughput direct assay, PMID 40015273
- tpi1 (SPCC24B10.21), triose-phosphate isomerase Tpi1: target of RNA polymerase II cis-regulatory region sequence-specific DNA binding, high-throughput direct assay, PMID 40015273
- pog1 (SPCC24B10.22), DNA polymerase: target of RNA polymerase II cis-regulatory region sequence-specific DNA binding, high-throughput direct assay, PMID 40015273
- SPOM_SPNCRNA.1460 (SPNCRNA.1460), ncRNA: target of RNA polymerase II cis-regulatory region sequence-specific DNA binding, high-throughput direct assay, PMID 40015273
- SPOM_SPNCRNA.200 (SPNCRNA.200), ncRNA: target of RNA polymerase II cis-regulatory region sequence-specific DNA binding, high-throughput direct assay, PMID 40015273
- SPNCRNA.5824: target of RNA polymerase II cis-regulatory region sequence-specific DNA binding, high-throughput direct assay, PMID 40015273
- SPOM_SPNCRNA.92 (SPNCRNA.92), ncRNA: target of RNA polymerase II cis-regulatory region sequence-specific DNA binding, high-throughput direct assay, PMID 40015273
- SPOM_SPNCRNA.93 (SPNCRNA.93), ncRNA: target of RNA polymerase II cis-regulatory region sequence-specific DNA binding, high-throughput direct assay, PMID 40015273
- SPOM_SPNCRNA.954 (SPNCRNA.954), ncRNA: target of RNA polymerase II cis-regulatory region sequence-specific DNA binding, high-throughput direct assay, PMID 40015273

Regulator gene: SPCC320.03, transcription factor
